Pathway figure: Understanding acute stress-mediated immunity in teleost fish
Paper: Understanding acute stress-mediated immunity in teleost fish. Huming Guo, et al. Fish Shellfish Immunol Rep. 2021 Dec;2:100010. PMC9680050, F1

Caption: Graphical description of the differences and similarities in the tissues and signaling pathways in the stress response between fish and mammalian models. When stress is perceived by sensory cells in both fish and mammals, the signal is sent to the hypothalamus, which then releases corticotropin releasing hormone (CRH), the first major signaling hormone in this pathway. When CRH is detected by receptors in the pituitary, adrenocorticotropic hormone (ACTH) and α-Melanocyte-stimulating hormone (α-MSH) are released. The pituitary also releases growth hormones (GH) and prolactin (PRL). Additionally, ACTH stimulates the release of cortisol in the inter-renal cells of the fish head kidney, and the adrenal cortex of the mammalian adrenal gland. Alternatively, catecholamines are produced by the chromaffin cells of the fish head kidney and the adrenal medulla of the mammalian adrenal gland, the release of which is caused by signaling via acetylcholine (Ach). Superscripted values indicate the respective receptor type(s) for each hormone. The described hormones are, CRH-receptor (CRH-R), melanocortin 2 receptor (MC2R), melanocortin receptor (MCR), GH-receptor (GH-R), PRL-receptor (PRL-R), glucocorticoid receptor (GR), mineralocorticoid receptor (MR), α adrenergic receptors (α-AR), β adrenergic receptors (β-AR). Some receptor notations were generalized due to the lack of standardized notation between different fish species.
